Pathway: pyridoxal 5'-phosphate salvage
Organism: Bdellovibrio bacteriovorus (strain ATCC 15356 / DSM 50701 / NCIMB 9529 / HD100)

Class: Cofactor metabolism

Sub-pathway: pyridoxal 5'-phosphate from pyridoxamine 5'-phosphate
Step 1 of 1: Pyridoxine/pyridoxamine 5'-phosphate oxidase, gene pdxH (Bd2568), UniProt Q6MK45, EC 1.4.3.5
  pyridoxamine 5'-phosphate + O2 + H2O = pyridoxal 5'-phosphate + H2O2 + NH4(+) [RHEA:15817]
  pyridoxine 5'-phosphate + O2 = pyridoxal 5'-phosphate + H2O2 [RHEA:15149]
  Cofactors: FMN
  Evidence for the pathway: by sequence model

Sub-pathway: pyridoxal 5'-phosphate from pyridoxine 5'-phosphate
Step 1 of 1: Pyridoxine/pyridoxamine 5'-phosphate oxidase, gene pdxH (Bd2568), UniProt Q6MK45, EC 1.4.3.5
  pyridoxamine 5'-phosphate + O2 + H2O = pyridoxal 5'-phosphate + H2O2 + NH4(+) [RHEA:15817]
  pyridoxine 5'-phosphate + O2 = pyridoxal 5'-phosphate + H2O2 [RHEA:15149]
  Cofactors: FMN
  Evidence for the pathway: by sequence model
